Amide hydrolysis: reactions of human microbiome metabolites

Source: MiMeDB, the Microbial Metabolites Database

Reactions (main precursor => main product):
Niacinamide => Nicotinic acid; enzyme: Nicotinamidase; found in 1 microbe, among them Escherichia coli; source PathBank
GlcNAc-1,6-anhMurNAc-L-Ala-?-D-Glu-DAP-D-Ala => N-Acetyl-D-glucosamine(anhydrous)N-Acetylmuramic acid; enzyme: 1,6-anhydro-N-acetylmuramyl-L-alanine amidase AmpD; found in 1 microbe, among them Escherichia coli; source PathBank
N'-Formylkynurenine => Formic acid; enzyme: Kynurenine formamidase; found in 1 microbe; source PathBank
Niacinamide => Nicotinic acid; enzyme: Nicotinamidase; found in 1 microbe; source PathBank
mycothiol S-conjugate => X-14847; enzyme: Mycothiol S-conjugate amidase; found in 4 microbes, among them Mycobacterium smegmatis, Mycobacterium tuberculosis, Streptomyces coelicolor; source RHEA
(12E)-9-hydroxyoctadec-12-enoic acid => N-acetyl-alpha-neuraminosyl-(2->3)-beta-D-galactosyl-(1->4)-D-glucose; enzyme: Endoglycoceramidase I; found in 1 microbe; source RHEA
ganglioside GM1 => beta-D-Gal-(1->3)-beta-D-GalNAc-(1->4)-[alpha-Neu5Ac-(2->3)]-beta-D-Gal-(1->4)-D-Glc; enzyme: Endoglycoceramidase I; found in 1 microbe; source RHEA